Complex: HipBA toxin-antitoxin complex
Organism: Escherichia coli K-12
Complex Portal accession: CPX-180
Also called: HipA-HipB complex; HipAB complex; HipAB toxin/antitoxin complex; HipAB DNA-binding transcriptional repressor complex; HipBA DNA-binding transcriptional repressor complex; HipAB TA complex
Assembly: Heterotetramer

Type II toxin-antitoxin (TA) system formed by the toxin (hipA), and the antitoxin (hipB). TA systems act as effectors of dormancy and persistence, with the toxin causing growth arrest by interfering with a vital cellular process, such as transcription, translation or DNA replication, and the cognate antitoxin neutralizing the toxin activity during normal growth conditions. The protein kinase HipA acts as a persistence factor, inducing multi-drug tolerance by triggering growth arrest. HipA activity is inhibited upon binding to HipB through sequestration to the nucleoid and binding to DNA. Under conditions of stress the antitoxins are selectively degraded by cellular proteases such as Lon (P0A9M0) and ClpXP (CPX-3176), leaving the toxins to exert their effectsl which result in growth arrest and cell dormancy. Both the antitoxin and, in most cases, the TA complex bind the TA promoter to repress transcription, with TA complexes repressing transcription more efficiently than the antitoxins alone by increasing the co-operativity of antitoxin binding to operators. Complex formation prevents the protein kinase HipA acting as a persistence factor, inducing multi-drug tolerance by triggering growth arrest.

Properties: In the HipA-HipB-DNA complex, the HipB dimer is sandwiched on each side by one HipA molecule and the complex is formed from noncontiguous regions of both HipA and HipB.

Gene Ontology: ATP binding (GO:0005524); bacterial-type RNA polymerase transcriptional repressor activity, sequence-specific DNA binding (GO:0001217); sequence-specific DNA binding (GO:0043565); toxin-antitoxin complex (GO:0110001); regulation of growth (GO:0040008); regulation of transcription, DNA-templated (GO:0006355)

Components:
hipB (Antitoxin HipB, UniProt P23873), 2 copies
hipA (Serine/threonine-protein kinase toxin HipA, UniProt P23874), 2 copies

PDB structures: 3hzi, 2wiu, 3dnv, 4yg7
Evidence: physical interaction evidence used in manual assertion (ECO:0000353); intact:EBI-10919388
References: PMID 25056321, PMID 19150849, PMID 26222023, PMID 1715862